MNXR200472: acetyl-CoA C-acyltransferase

Reaction: acetyl-CoA + (E)-cinnamoyl-CoA = (4E)-3-oxo-5-phenylpent-4-enoyl-CoA + CoA
Mass and charge balanced.
EC numbers: 2.3.1.16 (acetyl-CoA C-acyltransferase)

The same reaction in each source database:
- MetaCyc RXN-24011: acetyl-CoA + (E)-cinnamoyl-CoA <=> coenzyme A + (4E)-3-oxo-5-phenylpent-4-enoyl-CoA
